Pathway figure: Regulation of Nitric oxide (NO) and polyamine pathways
Paper: Inducible nitric oxide synthase polymorphism is associated with the increased risk of differentiated gastric cancer in a Japanese population. Yasuyuki Goto, et al. World J Gastroenterol. 2006 Oct 21;12(39):6361-6365. PMC4088147, F1

Caption: Regulation of Nitric oxide (NO) and polyamine pathways. H pylori induces inducible nitric oxide synthase (iNOS) expression, arginase II and ornithine decarboxylase (ODC). iNOS competes with arginase for arginine. Gastric cancer relates to the high expression of iNOS. H pylori-induced iNOS is inhibited by spermine produced by the arginase-ODC pathway.
